Reaction: prostaglandin D2 (MNXM1105793) = prostaglandin H2 (MNXM730289)
Mass and charge balanced.
Compounds:
- prostaglandin D2 (MNXM1105793; chebi:57406), C20H31O5, charge -1, SMILES CCCCC[C@H](O)/C=C/[C@H]1C(=O)C[C@H](O)[C@@H]1C/C=C\CCCC(=O)[O-]
- prostaglandin H2 (MNXM730289; chebi:57405), C20H31O5, charge -1, SMILES CCCCC[C@H](O)/C=C/[C@@H]1[C@@H](C/C=C\CCCC(=O)[O-])[C@@H]2C[C@H]1OO2

The same reaction in each source database:
- BiGG: Prostaglandin D2 = Prostaglandin H2
- KEGG: Prostaglandin H2 <=> Prostaglandin D2
- MetaCyc: prostaglandin H2 => prostaglandin D2
- Rhea: prostaglandin H2 = prostaglandin D2
- SABIO-RK: Prostaglandin H2 = Prostaglandin D2
- ModelSEED: Prostaglandin H2 = Prostaglandin D2

Names: Prostaglandin-H2 D-isomerase [Precursor]; (5Z,13E)-(15S)-9alpha,11alpha-epidioxy-15-hydroxyprosta-5,13- dienoate D-isomerase; (5Z,13E)-(15S)-9alpha,11alpha-Epidioxy-15-hydroxyprosta-5,13- dienoate D-isomerase; (5,13)-(15S)-9alpha,11alpha-epidioxy-15-hydroxyprosta-5,13-dienoate D-isomerase; (5Z,13E)-(15S)-9alpha,11alpha-Epidioxy-15-hydroxyprosta-5,13-; (5Z,13E,15S)-9alpha,11alpha-epidioxy-15-hydroxyprosta-5,13-dienoate D-isomerase; PGH-PGD isomerase(5,13)-(15S)-9alpha,11alpha-epidioxy-15-hydroxyprosta-5,13-dienoate delta-isomerase (incorrect); R02266; dienoate D-isomerase; prostaglandin D synthetase; prostaglandin endoperoxide delta-isomerase; prostaglandin-D synthase; prostaglandin-H2 delta-isomerase; prostaglandin-R-prostaglandin D isomerase; rxn708_m; prostaglandin-E synthase; prostaglandin-I synthase
EC numbers: 5.3.99.2 (prostaglandin-D synthase); 5.3.99.3 (prostaglandin-E synthase); 5.3.99.4 (prostaglandin-I synthase)
Source identifiers: BiGG PGDI, BiGG PGDIr, KEGG R02266, MetaCyc PROSTAGLANDIN-D-SYNTHASE-RXN, Rhea 10600, SABIO-RK 2233, ModelSEED rxn01623, ModelSEED rxn33479
MetaNetX MNXR145966
